A KEGG organism pathway
Organism: Homo sapiens (human) (Eukaryotes > Animals > Mammals > Primates)

## Interactions and regulation
  NECTIN3 group (NECTIN3, NECTIN1, NECTIN2, NECTIN4) binds NECTIN3 group.
  NECTIN3 group activates PARD3.
  NECTIN3 group acts indirectly on SRC.
  SRC activates FARP2 by phosphorylation.
  SRC acts indirectly on RAC1/RAC2/RAC3.
  FARP2 activates CDC42.
  CDC42 activates WASL, WAS and IQGAP1.
  CDC42 acts indirectly on RAC1/RAC2/RAC3.
  WASL activates ACTB/ACTG1.
  ACTB/ACTG1 binds ACTN4/ACTN1, VCL, TJP1 and CTNNA1/CTNNA2/CTNNA3.
  ACTN4/ACTN1 binds LMO7 and SSX2IP.
  LMO7 binds AFDN.
  AFDN binds NECTIN3 group.
  AFDN activates ACTB/ACTG1.
  SSX2IP binds AFDN.
  CTNNA1/CTNNA2/CTNNA3 binds ACTN4/ACTN1, VCL and CTNNB1.
  VCL binds SORBS1.
  SORBS1 binds AFDN.
  WAS activates ACTB/ACTG1.
  IQGAP1 activates ACTB/ACTG1.
  RAC1/RAC2/RAC3 activates IQGAP1 and the complex of WASF2/WASF3/WASF1 + BAIAP2.
  The complex of WASF2/WASF3/WASF1 + BAIAP2 activates ACTB/ACTG1.
  CTNND1 activates RAC1 group (RAC1, RAC2, RAC3, CDC42).
  RAC1 group inhibits IQGAP1.
  ACP1 activates CTNNB1 by dephosphorylation.
  PTPRM activates CTNNB1 and CTNND1 by dephosphorylation.
  CDH1 binds CDH1 and CTNNB1.
  CSNK2A1 group (CSNK2A1, CSNK2A2, CSNK2B, CSNK2A3) activates CTNNB1 by phosphorylation.
  RHOA activates ACTB/ACTG1.
  PTPRB activates CTNNB1 by dephosphorylation.
  PTPRF activates CTNNB1 by dephosphorylation.
  PTPN1 activates CTNNB1 by dephosphorylation.
  PTPN6 activates CTNND1 by dephosphorylation.
  PTPRJ activates CTNND1 by dephosphorylation.
  CTNND1 inhibits RHOA.
  LEF1 group (LEF1, TCF7, TCF7L2, TCF7L1) binds CTNNB1.
  IGF1R inhibits CTNNB1 by phosphorylation.
  CTNNB1 activates CTNNB1.
  CDH1 dissociates from CDH1 and CTNNB1.
  IQGAP1 inhibits CTNNB1.
  SRC inhibits CTNNB1 by phosphorylation.
  YES1 inhibits CTNND1 by phosphorylation.
  YES1 activates FYN and FER by phosphorylation.
  FER inhibits CTNNB1 and CTNND1 by phosphorylation.
  FYN inhibits CTNNB1 and CTNND1 by phosphorylation.
  CTNNA1/CTNNA2/CTNNA3 dissociates from CTNNB1 and ACTB/ACTG1.
  CTNNA1/CTNNA2/CTNNA3 binds TJP1 and AFDN.
  ACTB/ACTG1 binds AFDN.
  CDH5 binds CDH5.
  CDH5 binds CTNNB1.
  CTNNB1 binds CCM2.
  CCM2 binds PDCD10 and SMURF1/SMURF2.
  SMURF1/SMURF2 inhibits RHOA by ubiquitination.
  RHOA activates ROCK1/ROCK2.
  ROCK1/ROCK2 activates MYL12B group (MYL12B, MYL9, MYL12A, MYL11, MYL2, MYL5, MYL7, MYL10) by phosphorylation.
  MET inhibits CTNND1 and CTNNB1 by phosphorylation.
  EGFR/ERBB2 inhibits CTNND1 and CTNNB1 by phosphorylation.
  EGFR/ERBB2 acts indirectly on MAPK1/MAPK3.
  MAPK1/MAPK3 acts indirectly on SNAI2.
  FGFR1 acts indirectly on SNAI1.
  TGFBR1/TGFBR2 acts indirectly on SNAI1 and the complex of SMAD4 + SMAD3.
  HEG1 binds KRIT1.
  KRIT1 binds CCM2 and RAP1A/RAP1B.
  RAP1A/RAP1B binds the complex of RASIP1 + RADIL.
  ARHGAP29 binds RASIP1.
  ARHGAP29 inhibits RHOA.
  RASIP1 binds the complex of RASIP1 + RADIL.
  MAP3K7 activates NLK by phosphorylation.

## Genes
  CDH5 (1003): cadherin 5 [K06533]
  WASF2 (10163): WASP family member 2 [K05748]
  MYL12B (103910): myosin light chain 12B [K12757]
  MYL9 (10398): myosin light chain 9 [K12755]
  BAIAP2 (10458): BAR/IMD domain containing adaptor protein 2 [K05627]
  SORBS1 (10580): sorbin and SH3 domain containing 1 [K06086]
  MYL12A (10627): myosin light chain 12A [K12757]
  WASF3 (10810): WASP family member 3 [K06083]
  PDCD10 (11235): programmed cell death 10 [K18269]
  SSX2IP (117178): SSX family member 2 interacting protein [K06085]
  CREBBP (1387): CREB binding lysine acetyltransferase [K04498; EC 2.3.1.48]
  CSNK2A1 (1457): casein kinase 2 alpha 1 [K03097; EC 2.7.11.1]
  CSNK2A2 (1459): casein kinase 2 alpha 2 [K03097; EC 2.7.11.1]
  CSNK2B (1460): casein kinase 2 beta [K03115]
  CTNNA1 (1495): catenin alpha 1 [K05691]
  CTNNA2 (1496): catenin alpha 2 [K05691]
  CTNNB1 (1499): catenin beta 1 [K02105]
  CTNND1 (1500): catenin delta 1 [K05690]
  EGFR (1956): epidermal growth factor receptor [K04361; EC 2.7.10.1]
  EP300 (2033): EP300 lysine acetyltransferase [K04498; EC 2.3.1.48]
  ERBB2 (2064): erb-b2 receptor tyrosine kinase 2 [K05083; EC 2.7.10.1]
  FER (2241): FER tyrosine kinase [K08889; EC 2.7.10.2]
  FGFR1 (2260): fibroblast growth factor receptor 1 [K04362; EC 2.7.10.1]
  FYN (2534): FYN proto-oncogene, Src family tyrosine kinase [K05703; EC 2.7.10.2]
  NECTIN3 (25945): nectin cell adhesion molecule 3 [K06592]
  CSNK2A3 (283106): casein kinase 2 alpha 3 [K03097; EC 2.7.11.1]
  CTNNA3 (29119): catenin alpha 3 [K05691]
  MYL11 (29895): myosin light chain 11 [K12758]
  IGF1R (3480): insulin like growth factor 1 receptor [K05087; EC 2.7.10.1]
  INSR (3643): insulin receptor [K04527; EC 2.7.10.1]
  RHOA (387): ras homolog family member A [K04513]
  LMO7 (4008): LIM domain 7 [K06084]
  SMAD3 (4088): SMAD family member 3 [K23605]
  SMAD4 (4089): SMAD family member 4 [K04501]
  MET (4233): MET proto-oncogene, receptor tyrosine kinase [K05099; EC 2.7.10.1]
  AFDN (4301): afadin, adherens junction formation factor [K05702]
  MYL2 (4633): myosin light chain 2 [K10351]
  MYL5 (4636): myosin light chain 5 [K12753]
  LEF1 (51176): lymphoid enhancer binding factor 1 [K04492]
  NLK (51701): nemo like kinase [K04468; EC 2.7.11.24]
  ACP1 (52): acid phosphatase 1 [K14394; EC 3.1.3.2, 3.1.3.48]
  RASIP1 (54922): Ras interacting protein 1 [K26417]
  RADIL (55698): Rap associating with DIL domain [K26418]
  MAPK1 (5594): mitogen-activated protein kinase 1 [K04371; EC 2.7.11.24]
  MAPK3 (5595): mitogen-activated protein kinase 3 [K04371; EC 2.7.11.24]
  PARD3 (56288): par-3 family cell polarity regulator [K04237]
  SMURF1 (57154): SMAD specific E3 ubiquitin protein ligase 1 [K04678; EC 2.3.2.26]
  HEG1 (57493): heart development protein with EGF like domains 1 [K24472]
  PTPN1 (5770): protein tyrosine phosphatase non-receptor type 1 [K05696; EC 3.1.3.48]
  PTPN6 (5777): protein tyrosine phosphatase non-receptor type 6 [K05697; EC 3.1.3.48]
  PTPRB (5787): protein tyrosine phosphatase receptor type B [K05694; EC 3.1.3.48]
  PTPRF (5792): protein tyrosine phosphatase receptor type F [K05695; EC 3.1.3.48]
  PTPRJ (5795): protein tyrosine phosphatase receptor type J [K05698; EC 3.1.3.48]
  PTPRM (5797): protein tyrosine phosphatase receptor type M [K05693; EC 3.1.3.48]
  NECTIN1 (5818): nectin cell adhesion molecule 1 [K06081]
  NECTIN2 (5819): nectin cell adhesion molecule 2 [K06531]
  MYL7 (58498): myosin light chain 7 [K12754]
  RAC1 (5879): Rac family small GTPase 1 [K04392]
  RAC2 (5880): Rac family small GTPase 2 [K07860]
  RAC3 (5881): Rac family small GTPase 3 [K07861]
  RAP1A (5906): RAP1A, member of RAS oncogene family [K04353]
  RAP1B (5908): RAP1B, member of RAS oncogene family [K07836]
  ACTB (60): actin beta [K05692]
  ROCK1 (6093): Rho associated coiled-coil containing protein kinase 1 [K04514; EC 2.7.11.39]
  SMURF2 (64750): SMAD specific E3 ubiquitin protein ligase 2 [K04678; EC 2.3.2.26]
  SNAI2 (6591): snail family transcriptional repressor 2 [K05706]
  SNAI1 (6615): snail family transcriptional repressor 1 [K05707]
  SRC (6714): SRC proto-oncogene, non-receptor tyrosine kinase [K05704; EC 2.7.10.2]
  MAP3K7 (6885): mitogen-activated protein kinase kinase kinase 7 [K04427; EC 2.7.11.25]
  TCF7 (6932): transcription factor 7 [K02620]
  TCF7L2 (6934): transcription factor 7 like 2 [K04491]
  TGFBR1 (7046): transforming growth factor beta receptor 1 [K04674; EC 2.7.11.30]
  TGFBR2 (7048): transforming growth factor beta receptor 2 [K04388; EC 2.7.11.30]
  TJP1 (7082): tight junction protein 1 [K05701]
  ACTG1 (71): actin gamma 1 [K05692]
  VCL (7414): vinculin [K05700]
  WAS (7454): WASP actin nucleation promoting factor [K05747]
  YES1 (7525): YES proto-oncogene 1, Src family tyrosine kinase [K05705; EC 2.7.10.2]
  ACTN4 (81): actinin alpha 4 [K05699]
  NECTIN4 (81607): nectin cell adhesion molecule 4 [K06593]
  TCF7L1 (83439): transcription factor 7 like 1 [K04490]
  CCM2 (83605): CCM2 scaffold protein [K26416]
  ACTN1 (87): actinin alpha 1 [K05699]
  IQGAP1 (8826): IQ motif containing GTPase activating protein 1 [K16848]
  KRIT1 (889): KRIT1 ankyrin repeat containing [K17705]
  WASF1 (8936): WASP family member 1 [K05753]
  WASL (8976): WASP like actin nucleation promoting factor [K05747, K23612]
  MYL10 (93408): myosin light chain 10 [K12756]
  ARHGAP29 (9411): Rho GTPase activating protein 29 [K20644]
  ROCK2 (9475): Rho associated coiled-coil containing protein kinase 2 [K04514, K17388; EC 2.7.11.39, 2.7.11.39]
  FARP2 (9855): FERM, ARH/RhoGEF and pleckstrin domain protein 2 [K06082]
  CDC42 (998): cell division cycle 42 [K04393]
  CDH1 (999): cadherin 1 [K05689]

The pathway described above: Adherens junction - Homo sapiens (human)
KEGG pathway hsa04520
Class: Cellular Processes > Cellular community - eukaryotes

Cell-cell adherens junctions (AJs), the most common type of intercellular adhesions, are important for maintaining tissue architecture and cell polarity and can limit cell movement and proliferation. At AJs, E-cadherin serves as an essential cell adhesion molecules (CAMs). The cytoplasmic tail binds beta-catenin, which in turn binds alpha-catenin. Alpha-catenin is associated with F-actin bundles directly and indirectly. The integrity of the cadherin-catenin complex is negatively regulated by phosphorylation of beta-catenin by receptor tyrosine kinases (RTKs) and cytoplasmic tyrosine kinases (Fer, Fyn, Yes, and Src), which leads to dissociation of the cadherin-catenin complex. Integrity of this complex is positively regulated by beta -catenin phosphorylation by casein kinase II, and dephosphorylation by protein tyrosine phosphatases. Changes in the phosphorylation state of beta-catenin affect cell-cell adhesion, cell migration and the level of signaling beta-catenin. Wnt signaling acts as a positive regulator of beta-catenin by inhibiting beta-catenin degradation, which stabilizes beta-catenin, and causes its accumulation. Cadherin may acts as a negative regulator of signaling beta-catenin as it binds beta-catenin at the cell surface and thereby sequesters it from the nucleus. Nectins also function as CAMs at AJs, but are more highly concentrated at AJs than E-cadherin. Nectins transduce signals through Cdc42 and Rac, which reorganize the actin cytoskeleton, regulate the formation of AJs, and strengthen cell-cell adhesion.

## Drugs
  Repifermin (USAN/INN); Cixutumumab (USAN); Dalotuzumab (USAN); Ganitumab (USAN/INN); Linsitinib (USAN/INN); Onartuzumab (USAN/INN); Robatumumab (USAN/INN); Tivantinib (JAN/USAN/INN); Telisotuzumab (USAN); Telisotuzumab vedotin (USAN); Enfortumab (USAN); Enfortumab vedotin (USAN); Amivantamab (USAN/INN); Terevalefim (USAN/INN); Ficerafusp alfa (USAN); Amivantamab (genetical recombination) and vorhyaluronidase alfa (genetical recombination)

## Related pathways
  MAPK signaling pathway; Cytokine-cytokine receptor interaction; Wnt signaling pathway; TGF-beta signaling pathway; Tight junction; Regulation of actin cytoskeleton

## References
  Nelson WJ and Nusse R. Convergence of Wnt, beta-catenin, and cadherin pathways. Science 303:1483-7 (2004) doi:10.1126/science.1094291
  Potter E et al. The cadherin-catenin system: implications for growth and differentiation of endocrine tissues. Endocr Rev 20:207-39 (1999) doi:10.1210/edrv.20.2.0362
  Beavon IR. The E-cadherin-catenin complex in tumour metastasis: structure, function and regulation. Eur J Cancer 36:1607-20 (2000) doi:10.1016/S0959-8049(00)00158-1
  Reynolds AB and Roczniak-Ferguson A. Emerging roles for p120-catenin in cell adhesion and cancer. Oncogene 23:7947-56 (2004) doi:10.1038/sj.onc.1208161
  Angst BD et al. The cadherin superfamily: diversity in form and function. J Cell Sci 114:629-41 (2001)
  Lilien J et al. Turn-off, drop-out: functional state switching of cadherins. Dev Dyn 224:18-29 (2002) doi:10.1002/dvdy.10087
  Piedra J et al. p120 Catenin-associated Fer and Fyn tyrosine kinases regulate beta-catenin Tyr-142 phosphorylation and beta-catenin-alpha-catenin Interaction. Mol Cell Biol 23:2287-97 (2003) doi:10.1128/MCB.23.7.2287-2297.2003
  Conacci-Sorrell M et al. Autoregulation of E-cadherin expression by cadherin-cadherin interactions: the roles of beta-catenin signaling, Slug, and MAPK. J Cell Biol 163:847-57 (2003) doi:10.1083/jcb.200308162
  Ciruna B and Rossant J. FGF signaling regulates mesoderm cell fate specification and morphogenetic movement at the primitive streak. Dev Cell 1:37-49 (2001) doi:10.1016/S1534-5807(01)00017-X
  Peinado H et al. Transforming growth factor beta-1 induces snail transcription factor in epithelial cell lines: mechanisms for epithelial mesenchymal transitions. J Biol Chem 278:21113-23 (2003) doi:10.1074/jbc.M211304200
  Labbe E et al. Association of Smads with lymphoid enhancer binding factor 1/T cell-specific factor mediates cooperative signaling by the transforming growth factor-beta and wnt pathways. Proc Natl Acad Sci U S A 97:8358-63 (2000) doi:10.1073/pnas.150152697
  Nakanishi H and Takai Y. Roles of nectins in cell adhesion, migration and polarization. Biol Chem 385:885-92 (2004) doi:10.1515/BC.2004.116
  Irie K et al. Roles and modes of action of nectins in cell-cell adhesion. Semin Cell Dev Biol 15:643-56 (2004) doi:10.1016/j.semcdb.2004.09.002
